Organism: Acinetobacter baylyi (strain ATCC 33305 / BD413 / ADP1)

Member: Vanillate O-demethylase oxidoreductase, gene vanB (ACIAD0979), UniProt O24840, EC 1.14.13.-
  Cofactors: FMN

Pathway: vanillyl-alcohol degradation (xenobiotic degradation) in Acinetobacter baylyi (strain ATCC 33305 / BD413 / ADP1).
